INTS3: innate immunity interactions
Curated in InnateDB. Organism: Homo sapiens.

- EED interacts with INTS3 (physical association). anti bait coimmunoprecipitation, epithelial cell, prostate gland, PMID 24457600; affinity chromatography technology, PMID 24457600